Kinetic measurements of one enzymatic reaction
Homo sapiens: xanthine oxidase (EC 1.17.3.2), XDH (P47989). Source: Xanthine oxidase from human liver: purification and characterization (PMID 3010873).
  - forward direction; tissue liver; rate law Michaelis-Menten; pH 6.8, 37 °C; Km(Adenine) 5e-06 ± 6.5e-07 M, Vmax 4.9e-06 ± 2.5e-07 mol s^-1 g^-1

Reaction: H2O + Adenine + O2 <-> H2O2 + 6-Amino-7,9-dihydropurin-8-one (SABIO-RK)